Lipoprotein biosynthesis (diacylglyceryl transfer) in Symbiobacterium thermophilum (strain DSM 24528 / JCM 14929 / IAM 14863 / T)

Class: Protein modification

Member: Phosphatidylglycerol--prolipoprotein diacylglyceryl transferase, gene lgt (STH409), UniProt Q67SE9, EC 2.5.1.145
  L-cysteinyl-[prolipoprotein] + a 1,2-diacyl-sn-glycero-3-phospho-(1'-sn-glycerol) = an S-1,2-diacyl-sn-glyceryl-L-cysteinyl-[prolipoprotein] + sn-glycerol 1-phosphate + H(+) [RHEA:56712]
  Location: Cell membrane; Multi-pass membrane protein
  Function: Catalyzes the transfer of the diacylglyceryl group from phosphatidylglycerol to the sulfhydryl group of the N-terminal cysteine of a prolipoprotein, the first step in the formation of mature lipoproteins.
  Evidence for the pathway: by sequence model
